MNXR187867: reaction in the MetaNetX namespace

Reaction: an (8Z,11Z,14Z,17Z)-eicosatetraenoyl-containing glycerolipid (MNXM146021) + 2 FERRICYTOCHROME-B5 (MNXM726595) + 2 H2O (WATER) = an (11Z,14Z,17Z)-icosatrienoyl-containing glycerolipid (MNXM146660) + 2 FERROCYTOCHROME-B5 (MNXM726613) + O2 (MNXM735438)
Not balanced or not checked.
Compounds:
- an (8Z,11Z,14Z,17Z)-eicosatetraenoyl-containing glycerolipid (MNXM146021; chebi:90082), C20H31O*, charge 0, SMILES [*]C(=O)CCCCCC/C=C\C/C=C\C/C=C\C/C=C\CC
- FERRICYTOCHROME-B5 (MNXM726595; seedM:cpd27029), C34H30FeN4O4*, charge -1, SMILES [*][Fe-]123N4C5=CC6=C(C=C)C(C)=C(C=C7C(C)=C(CCC(=O)[O-])C(=[N+]71)[CH+]C1=C(CCC(=O)[O-])C(C)=C(C=C4C(C=C)=C5C)N12)N63
- H2O (WATER; mnx:WATER), H2O, charge 0, SMILES [H]O[H]
- an (11Z,14Z,17Z)-icosatrienoyl-containing glycerolipid (MNXM146660; chebi:88253), C20H33O*, charge 0, SMILES [*]C(=O)CCCCCCCCC/C=C\C/C=C\C/C=C\CC
- FERROCYTOCHROME-B5 (MNXM726613; seedM:cpd27031), C34H30FeN4O4*, charge -2, SMILES [*][Fe-2]123N4C5=CC6=C(C=C)C(C)=C(C=C7C(C)=C(CCC(=O)[O-])C(=[N+]71)[CH+]C1=C(CCC(=O)[O-])C(C)=C(C=C4C(C=C)=C5C)N12)N63
- O2 (MNXM735438; chebi:15379), O2, charge 0, SMILES O=O

The same reaction in each source database:
- ModelSEED rxn48218: O2 + 2 H+ + 2 FERROCYTOCHROME-B5 + (11Z,14Z,17Z)-icosatrienoyl-lipid = 2 H2O + 2 FERRICYTOCHROME-B5 + CPD-17281
